Reaction: pentalenolactone E (MNXM12599) + 2-oxoglutarate (MNXM1368744) + O2 (MNXM735438) = pentalenolactone F (MNXM12600) + CO2 (MNXM13) + succinate (MNXM25)
Mass and charge balanced.
Compounds:
- pentalenolactone E (MNXM12599; chebi:70788), C15H17O4, charge -1, SMILES C=C1C(=O)OC[C@H]2C(C(=O)[O-])=C[C@@H]3CC(C)(C)C[C@@]132
- 2-oxoglutarate (MNXM1368744; chebi:16810), C5H4O5, charge -2, SMILES O=C([O-])CCC(=O)C(=O)[O-]
- O2 (MNXM735438; chebi:15379), O2, charge 0, SMILES O=O
- pentalenolactone F (MNXM12600; chebi:70789), C15H17O5, charge -1, SMILES CC1(C)C[C@H]2C=C(C(=O)[O-])[C@@H]3COC(=O)[C@]4(CO4)[C@]23C1
- CO2 (MNXM13; chebi:16526), CO2, charge 0, SMILES O=C=O
- succinate (MNXM25; chebi:30031), C4H4O4, charge -2, SMILES O=C([O-])CCC(=O)[O-]

The same reaction in each source database:
- KEGG: Pentalenolactone E + 2-Oxoglutarate + Oxygen <=> Pentalenolactone F + Succinate + CO2
- MetaCyc: pentalenolactone E + dioxygen + 2-oxoglutarate => pentalenolactone F + succinate + CO2
- Rhea: pentalenolactone E + 2-oxoglutarate + O2 = pentalenolactone F + succinate + CO2
- ModelSEED: O2 + 2-Oxoglutarate + pentalenolactone E = CO2 + Succinate + pentalenolactone F
- ModelSEED: O2 + 2-Oxoglutarate + Pentalenolactone E = CO2 + Succinate + Pentalenolactone F

Names: pentalenolactone-E,2-oxoglutarate:oxygen oxidoreductase; pentalenolactone E dioxygenase; RXN-12655.c; pentalenolactone F synthase
EC numbers: 1.14.11; 1.14.11.-; 1.14.11.36 (pentalenolactone F synthase)
Source identifiers: KEGG R10144, MetaCyc RXN-12655, Rhea 34587, ModelSEED rxn23083, ModelSEED rxn40035
MetaNetX MNXR113512
